Organism: Homo sapiens
Source: CollecTRI2 (part 2 of 2)
Regulator class: candidate transcription cofactor
Content: signed links from curated resources and from text mining of abstracts (ExTRI2); counts in brackets are statements of an increase or a decrease

Repressed targets, continued:
- ILK (integrin linked kinase): ExTRI2; PMID 29787769
- PAWR (pro-apoptotic WT1 regulator): ExTRI2 (0 up, 3 down); PMID 11578614, 9701251
- DVL1 (dishevelled segment polarity protein 1): ExTRI2; PMID 11606587
- SLC30A10 (solute carrier family 30 member 10): ExTRI2; PMID 23741496
- SLC40A1 (solute carrier family 40 member 1): ExTRI2, GOA (0 up, 2 down); PMID 25575693
- SLC6A2 (solute carrier family 6 member 2): ExTRI2; PMID 33407625
- MAOB (monoamine oxidase B): ExTRI2 (0 up, 3 down); PMID 32246471
- NLRC3 (NLR family CARD domain containing 3): ExTRI2; PMID 33425209
- KCNJ6 (potassium inwardly rectifying channel subfamily J member 6): ExTRI2 (1 up, 1 down); PMID 36131327, 34681766
- ESRRA (estrogen related receptor alpha): ExTRI2; PMID 29641978
- GDF15 (growth differentiation factor 15): ExTRI2 (0 up, 2 down); PMID 36646968
- MIR193B (microRNA 193b): ExTRI2; PMID 25119742
- PMPCA (peptidase, mitochondrial processing subunit alpha): ExTRI2; PMID 33534581
- TXN (thioredoxin): ExTRI2; PMID 34500775
- SIRT1 (sirtuin 1): ExTRI2 (1 up, 5 down); PMID 29614660, 36670462, 36823760, 32062148, 37142180, 35257899
- OPTN (optineurin): ExTRI2; PMID 34861878
- NDUFV2 (NADH:ubiquinone oxidoreductase core subunit V2): ExTRI2; PMID 33534581
- CALU (calumenin): ExTRI2; PMID 33534581
- CD44 (CD44 molecule (IN blood group)): ExTRI2; PMID 34100423
- NCF1 (neutrophil cytosolic factor 1): ExTRI2; PMID 33183342
- MYC (MYC proto-oncogene, bHLH transcription factor): ExTRI2 (1 up, 2 down); PMID 17360711, 19114997
- HMOX2 (heme oxygenase 2): ExTRI2 (1 up, 1 down); PMID 24858858
- DDIT3 (DNA damage inducible transcript 3): ExTRI2 (2 up, 4 down); PMID 12390529, 17927985, 23942054, 28819903, 11146649
- NPTX1 (neuronal pentraxin 1): ExTRI2 (1 up, 1 down); PMID 17151277
- RELN (reelin): ExTRI2 (0 up, 3 down); PMID 24344333, 11744223, 16081247
- SOD2 (superoxide dismutase 2): ExTRI2 (2 up, 1 down); PMID 32812166, 18353561
- ALDH1A2 (aldehyde dehydrogenase 1 family member A2): ExTRI2; PMID 33534581
- LRP8 (LDL receptor related protein 8): ExTRI2 (1 up, 2 down); PMID 18729224, 27810638, 24344333
- CHRNA7 (cholinergic receptor nicotinic alpha 7 subunit): ExTRI2; PMID 11912199
- BCKDHA (branched chain keto acid dehydrogenase E1 subunit alpha): ExTRI2; PMID 2976011
- PVALB (parvalbumin): ExTRI2; PMID 18583063
- GRIA1 (glutamate ionotropic receptor AMPA type subunit 1): ExTRI2; PMID 36278470, 34331969
- TRPM7 (transient receptor potential cation channel subfamily M member 7): ExTRI2 (1 up, 1 down); PMID 37433006, 22102510
- HES1 (hes family bHLH transcription factor 1): ExTRI2 (3 up, 2 down); PMID 14991602, 19289467, 11756438, 14511111, 17579779
- PRRT2 (proline rich transmembrane protein 2): ExTRI2; PMID 10101252
- NOX4 (NADPH oxidase 4): ExTRI2 (1 up, 1 down); PMID 35433327, 33774476
- MAPK8 (mitogen-activated protein kinase 8): ExTRI2 (0 up, 2 down); PMID 11331298
- LRP1 (LDL receptor related protein 1): ExTRI2 (4 up, 7 down); PMID 10936878, 10479411, 36858307, 32572761, 33934399, 25845217, 35634664, 27829865 and 2 more
- CDKN1A (cyclin dependent kinase inhibitor 1A): ExTRI2; PMID 22810102
- PRKAA2 (protein kinase AMP-activated catalytic subunit alpha 2): ExTRI2; PMID 36823760
- MSRB2 (methionine sulfoxide reductase B2): ExTRI2; PMID 31078523
- MESP2 (mesoderm posterior bHLH transcription factor 2): ExTRI2; PMID 11262239
- TCF4 (transcription factor 4): ExTRI2 (0 up, 2 down); PMID 27525417, 19114997, 16306047
- MAP2 (microtubule associated protein 2): ExTRI2; PMID 34331969
- CTNNB1 (catenin beta 1): ExTRI2 (7 up, 7 down); PMID 27525417, 19114997, 16126725, 34781973, 11504726, 11606587, 11358522, 37176125 and 11 more
- MIR212 (microRNA 212): ExTRI2 (0 up, 2 down); PMID 28855274
- CCL4 (C-C motif chemokine ligand 4): ExTRI2 (1 up, 1 down); PMID 24607962, 34162168
- MAPT (microtubule associated protein tau): ExTRI2 (0 up, 4 down); PMID 26159201, 35965317, 11157069
- MAPK9 (mitogen-activated protein kinase 9): ExTRI2 (0 up, 3 down); PMID 9562463, 11331298
- PDIA4 (protein disulfide isomerase family A member 4): ExTRI2 (0 up, 3 down); PMID 36935456
- SLC2A2 (solute carrier family 2 member 2): ExTRI2; PMID 36398842
- P4HB (prolyl 4-hydroxylase subunit beta): ExTRI2; PMID 23942054
- NDRG2 (NDRG family member 2): ExTRI2 (0 up, 2 down); PMID 24390566
- SLC16A1 (solute carrier family 16 member 1): ExTRI2; PMID 30074800
- PIAS1 (protein inhibitor of activated STAT 1): ExTRI2; PMID 32950104
- ERBB4 (erb-b2 receptor tyrosine kinase 4): ExTRI2 (1 up, 1 down); PMID 21829755, 34100423
- PPP2CA (protein phosphatase 2 catalytic subunit alpha): ExTRI2; PMID 32592331
- TOMM70 (translocase of outer mitochondrial membrane 70): ExTRI2; PMID 36408108
- CACNA1C (calcium voltage-gated channel subunit alpha1 C): ExTRI2; PMID 31012223
- CNR1 (cannabinoid receptor 1): ExTRI2 (2 up, 1 down); PMID 35370697, 21192920
- CAPN2 (calpain 2): ExTRI2; PMID 10677567
- NDFIP1 (Nedd4 family interacting protein 1): ExTRI2; PMID 29937728
- PIN1 (peptidylprolyl cis/trans isomerase, NIMA-interacting 1): ExTRI2; PMID 20648652
- MCOLN1 (mucolipin TRP cation channel 1): ExTRI2; PMID 29131026, 26299959
- NTF3 (neurotrophin 3): ExTRI2; PMID 20154710
- NFIC (nuclear factor I C): ExTRI2; PMID 27196744
- TTR (transthyretin): ExTRI2 (1 up, 1 down); PMID 27897204, 32950104
- PRKCD (protein kinase C delta): ExTRI2 (1 up, 1 down); PMID 17437536
- EPO (erythropoietin): ExTRI2; PMID 24124607
- MIR130A (microRNA 130a): ExTRI2; PMID 29238290
- RARRES2 (retinoic acid receptor responder 2): ExTRI2; PMID 36012305
- SIRT3 (sirtuin 3): ExTRI2 (1 up, 3 down); PMID 26045440, 36918872, 34393764
- NOS1 (nitric oxide synthase 1): ExTRI2 (1 up, 1 down); PMID 12230303, 26671618
- ROCK2 (Rho associated coiled-coil containing protein kinase 2): ExTRI2; PMID 30061826
- PSEN2 (presenilin 2): ExTRI2; PMID 25429133
- DCC (DCC netrin 1 receptor): ExTRI2; PMID 12840034
- SLC16A7 (solute carrier family 16 member 7): ExTRI2 (1 up, 2 down); PMID 30383244, 30312017
- ADGRB3 (adhesion G protein-coupled receptor B3): ExTRI2 (0 up, 2 down); PMID 34302879
- NLRP3 (NLR family pyrin domain containing 3): ExTRI2 (1 up, 1 down); PMID 32893437, 34106880, 37092127
- STIM1 (stromal interaction molecule 1): ExTRI2 (1 up, 1 down); PMID 31601621, 30822648, 27601731
- C1QA (complement C1q A chain): ExTRI2; PMID 28070672
- MME (membrane metalloendopeptidase): ExTRI2 (4 up, 4 down); PMID 15944124, 24289518, 31257483, 28123645, 32950104, 19019493, 34522212
- TP53 (tumor protein p53): ExTRI2 (3 up, 4 down); PMID 21159879, 19276551, 17908046, 16763046, 22810102
- CPEB1 (cytoplasmic polyadenylation element binding protein 1): ExTRI2; PMID 34678444
- SST (somatostatin): ExTRI2 (0 up, 3 down); PMID 8674814
- CDK6 (cyclin dependent kinase 6): ExTRI2; PMID 32046730
- GLUL (glutamate-ammonia ligase): ExTRI2 (1 up, 1 down); PMID 32469469
- RYR2 (ryanodine receptor 2): ExTRI2 (0 up, 4 down); PMID 10764737, 29521549
- PAK3 (p21 (RAC1) activated kinase 3): ExTRI2; PMID 35180113
- SCN8A (sodium voltage-gated channel alpha subunit 8): ExTRI2 (0 up, 2 down); PMID 32256560, 35353937
- CDH1 (cadherin 1): ExTRI2 (0 up, 2 down); PMID 26746659, 28505105, 11953314, 18791180
- TGFBR2 (transforming growth factor beta receptor 2): ExTRI2; PMID 25206742
- ORAI1 (ORAI calcium release-activated calcium modulator 1): ExTRI2; PMID 31601621
- ACHE (acetylcholinesterase (Yt blood group)): ExTRI2 (2 up, 2 down); PMID 32392535, 32765267, 19056437, 24612677, 36674948, 19539642, 18299393
- FARSB (phenylalanyl-tRNA synthetase subunit beta): ExTRI2; PMID 37988184
- AP2B1 (adaptor related protein complex 2 subunit beta 1): ExTRI2 (2 up, 1 down); PMID 36875692
- BMP4 (bone morphogenetic protein 4): ExTRI2 (0 up, 2 down); PMID 19463786
- MBP (myelin basic protein): ExTRI2; PMID 29863022
- ACTN4 (actinin alpha 4): ExTRI2; PMID 33534581
- SNAP25 (synaptosome associated protein 25): ExTRI2 (1 up, 1 down); PMID 35860293, 34916926
- ANP32B (acidic nuclear phosphoprotein 32 family member B): ExTRI2; PMID 33534581
- NGFR (nerve growth factor receptor): ExTRI2; PMID 19012753, 20157247, 32903757
- FOXG1 (forkhead box G1): ExTRI2; PMID 35180113
- ICAM1 (intercellular adhesion molecule 1): ExTRI2; PMID 31084613
- LEP (leptin): ExTRI2 (1 up, 1 down); PMID 29546689
- CHAC1 (ChaC glutathione specific gamma-glutamylcyclotransferase 1): ExTRI2; PMID 37800623
- FOS (Fos proto-oncogene, AP-1 transcription factor subunit): ExTRI2 (0 up, 2 down); PMID 21784978, 19114997
- SNCA (synuclein alpha): ExTRI2 (1 up, 2 down); PMID 30366065, 17526016, 24860142, 18045903, 12151792
- SOCS3 (suppressor of cytokine signaling 3): ExTRI2; PMID 34808617
- ADAM10 (ADAM metallopeptidase domain 10): ExTRI2 (2 up, 2 down); PMID 34022327, 28624220, 35257899, 36708130, 33684544, 30887246
- PPARGC1A (PPARG coactivator 1 alpha): ExTRI2 (3 up, 4 down); PMID 24304563, 27567882, 36139423, 36823760, 37142180, 24887203
- SLC16A3 (solute carrier family 16 member 3): ExTRI2 (1 up, 1 down); PMID 30383244, 31738978
- KCNJ3 (potassium inwardly rectifying channel subfamily J member 3): ExTRI2; PMID 36131327
- GSK3B (glycogen synthase kinase 3 beta): ExTRI2 (1 up, 1 down); PMID 10377346, 16973241, 10997338, 12805290, 35592504
- FN1 (fibronectin 1): ExTRI2 (0 up, 4 down); PMID 23259730

Targets with no sign in the literature, given a positive sign by the database's default rules (90):
- TYMS (thymidylate synthetase): ExTRI2; PMID 16973241
- CX3CL1 (C-X3-C motif chemokine ligand 1): ExTRI2; PMID 34509715
- CBS (cystathionine beta-synthase): ExTRI2; PMID 24412510
- PLAT (plasminogen activator, tissue type): ExTRI2; PMID 34483143
- NFE2L2 (NFE2 like bZIP transcription factor 2): ExTRI2; PMID 30878614, 32800555
- SLC31A1 (solute carrier family 31 member 1): ExTRI2; PMID 38091880
- ALOX15 (arachidonate 15-lipoxygenase): ExTRI2; PMID 32084555
- GPHN (gephyrin): ExTRI2; PMID 33878252
- MSLN (mesothelin): ExTRI2; PMID 18519792
- MEFV (MEFV innate immunity regulator, pyrin): ExTRI2; PMID 34365609
- PPARA (peroxisome proliferator activated receptor alpha): ExTRI2; PMID 34168550
- MICAL1 (microtubule associated monooxygenase, calponin and LIM domain containing 1): ExTRI2; PMID 21864500
- TOP2A (DNA topoisomerase II alpha): ExTRI2; PMID 34925377
- GABBR1 (gamma-aminobutyric acid type B receptor subunit 1): ExTRI2; PMID 31729777
- SLC12A5 (solute carrier family 12 member 5): ExTRI2; PMID 34526443
- SGK1 (serum/glucocorticoid regulated kinase 1): ExTRI2; PMID 31981651
- HNRNPA1 (heterogeneous nuclear ribonucleoprotein A1): ExTRI2; PMID 37744386
- GNAL (G protein subunit alpha L): ExTRI2; PMID 23817016
- ADCYAP1 (adenylate cyclase activating polypeptide 1): ExTRI2; PMID 24726470
- ADRB1 (adrenoceptor beta 1): ExTRI2; PMID 19551139
- NLGN1 (neuroligin 1): ExTRI2; PMID 31311385
- JUN (Jun proto-oncogene, AP-1 transcription factor subunit): ExTRI2; PMID 10508860
- GPC4 (glypican 4): ExTRI2; PMID 34552470
- MC4R (melanocortin 4 receptor): ExTRI2; PMID 33795014
- NMB (neuromedin B): ExTRI2; PMID 34695452
- ARG1 (arginase 1): ExTRI2; PMID 37213217
- GRIN3B (glutamate ionotropic receptor NMDA type subunit 3B): ExTRI2; PMID 33795014
- CBX2 (chromobox 2): ExTRI2; PMID 34925377
- GPR34 (G protein-coupled receptor 34): ExTRI2; PMID 37557947
- MRC1 (mannose receptor C-type 1): ExTRI2; PMID 35289014
- IAPP (islet amyloid polypeptide): ExTRI2; PMID 33521236
- ID1 (inhibitor of DNA binding 1): ExTRI2; PMID 19920078
- IFIT2 (interferon induced protein with tetratricopeptide repeats 2): ExTRI2; PMID 36182964
- ABCC1 (ATP binding cassette subfamily C member 1 (ABCC1 blood group)): ExTRI2, GOA; PMID 22143792
- CLCN7 (Cl-/H+ antiporter 7): ExTRI2; PMID 32105735
- MTCH1 (mitochondrial carrier 1): ExTRI2; PMID 18291114
- NR1D1 (nuclear receptor subfamily 1 group D member 1): ExTRI2; PMID 33795014
- C1QL3 (complement C1q like 3): ExTRI2; PMID 31499089
- NTRK1 (neurotrophic receptor tyrosine kinase 1): ExTRI2; PMID 15950763
- ERBB2 (erb-b2 receptor tyrosine kinase 2): ExTRI2; PMID 35694256
- PICALM (phosphatidylinositol binding clathrin assembly protein): ExTRI2; PMID 22539346
- CBX3 (chromobox 3): ExTRI2; PMID 34925377
- SRC (SRC proto-oncogene, non-receptor tyrosine kinase): ExTRI2; PMID 16511561
- CD86 (CD86 molecule): ExTRI2; PMID 35289014
- DRD2 (dopamine receptor D2): ExTRI2; PMID 25790933
- PDPN (podoplanin): ExTRI2; PMID 24275092
- NPAS4 (neuronal PAS domain protein 4): ExTRI2; PMID 32479993
- PINK1 (PTEN induced kinase 1): ExTRI2; PMID 28914586
- ABI3 (ABI family member 3): ExTRI2; PMID 36140776
- ARC (activity regulated cytoskeleton associated protein): ExTRI2; PMID 32479993
- HTRA2 (HtrA serine peptidase 2): ExTRI2; PMID 15294909
- TGFB1 (transforming growth factor beta 1): ExTRI2; PMID 34509715
- CH25H (cholesterol 25-hydroxylase): ExTRI2; PMID 28904096
- BEST1 (bestrophin 1): ExTRI2; PMID 34132201
- CDK5 (cyclin dependent kinase 5): ExTRI2; PMID 36656459
- STX1A (syntaxin 1A): ExTRI2; PMID 34551697, 10891589
- PPARG (peroxisome proliferator activated receptor gamma): ExTRI2; PMID 31647947
- FLNC (filamin C): ExTRI2; PMID 20847418
- CIART (circadian associated repressor of transcription): ExTRI2; PMID 33795014
- BMAL1 (basic helix-loop-helix ARNT like 1): ExTRI2; PMID 32741824
- GPNMB (glycoprotein nmb): ExTRI2; PMID 34695452
- CA2 (carbonic anhydrase 2): ExTRI2; PMID 16148264
- NES (nestin): ExTRI2; PMID 26639620
- TRAF6 (TNF receptor associated factor 6): ExTRI2; PMID 28720071, 18996842
- TYRO3 (TYRO3 protein tyrosine kinase): ExTRI2; PMID 17716970
- EP300 (EP300 lysine acetyltransferase): ExTRI2; PMID 17197080
- NR1H3 (nuclear receptor subfamily 1 group H member 3): ExTRI2; PMID 34168550
- LCAT (lecithin-cholesterol acyltransferase): ExTRI2; PMID 24950691
- CDK1 (cyclin dependent kinase 1): ExTRI2; PMID 34925377
- HDAC3 (histone deacetylase 3): ExTRI2; PMID 29238290
- HSPA1B (heat shock protein family A (Hsp70) member 1B): ExTRI2; PMID 29285052
- CLOCK (clock circadian regulator): ExTRI2; PMID 37958666, 34668266, 32390857
- DUSP1 (dual specificity phosphatase 1): ExTRI2; PMID 29915133
- FYN (FYN proto-oncogene, Src family tyrosine kinase): ExTRI2; PMID 30735733
- FMR1 (fragile X messenger ribonucleoprotein 1): ExTRI2; PMID 25452762
- RMDN1 (regulator of microtubule dynamics 1): ExTRI2; PMID 9689133
- S100A8 (S100 calcium binding protein A8): ExTRI2; PMID 23223301
- POMGNT1 (protein O-linked mannose N-acetylglucosaminyltransferase 1 (beta 1,2-)): ExTRI2; PMID 35320023
- SLC1A3 (solute carrier family 1 member 3): ExTRI2; PMID 24359498
- ITPR1 (inositol 1,4,5-trisphosphate receptor type 1): ExTRI2; PMID 34580197
- MGARP (mitochondria localized glutamic acid rich protein): ExTRI2; PMID 23900018
- CALB2 (calbindin 2): ExTRI2; PMID 20413859
- SORL1 (sortilin related receptor 1): ExTRI2; PMID 16957580
- HCRT (hypocretin neuropeptide precursor): ExTRI2; PMID 35066609
- CX3CR1 (C-X3-C motif chemokine receptor 1): ExTRI2; PMID 34509715, 30554086
- HMGB1 (high mobility group box 1): ExTRI2; PMID 35267136
- ATP6V0D2 (ATPase H+ transporting V0 subunit d2): ExTRI2; PMID 20541250
- SQSTM1 (sequestosome 1): ExTRI2; PMID 37455931
- CTNNA3 (catenin alpha 3): ExTRI2; PMID 14559775
- MYOD1 (myogenic differentiation 1): ExTRI2; PMID 19920078

Regulator: PSEN1 (presenilin 1)
